Pathway: dTTP biosynthesis
Organism: Streptococcus pneumoniae (strain JJA)

Class: Pyrimidine metabolism

Member: Thymidylate synthase, gene thyA (SPJ_0620), UniProt C1CD36, EC 2.1.1.45
  dUMP + (6R)-5,10-methylene-5,6,7,8-tetrahydrofolate = 7,8-dihydrofolate + dTMP [RHEA:12104]
  Location: Cytoplasm
  Evidence for the pathway: by sequence model
